leucine dehydrogenase
EC 1.4.1.9
Class: Oxidoreductases > Acting on the CH-NH2 group of donors > With NAD+ or NADP+ as acceptor
Systematic name: L-leucine:NAD+ oxidoreductase (deaminating)
Also called: L-leucine dehydrogenase; L-leucine:NAD+ oxidoreductase, deaminating; LeuDH

## Reaction
* L-leucine + H2O + NAD+ = 4-methyl-2-oxopentanoate + NH3 + NADH + H+

## Reactions in KEGG
* alpha-Amino acid + H2O + NAD+ <=> 2-Oxo acid + Ammonia + NADH + H+ (R00145)
* alpha-Amino acid + H2O + NADP+ <=> 2-Oxo acid + Ammonia + NADPH + H+ (R00146)
* L-Valine + H2O + NAD+ <=> 3-Methyl-2-oxobutanoic acid + Ammonia + NADH + H+ (R01434)
* L-Isoleucine + NAD+ + H2O <=> (S)-3-Methyl-2-oxopentanoic acid + Ammonia + NADH + H+ (R02196)
* L-Leucine + H2O + NAD+ <=> 4-Methyl-2-oxopentanoate + Ammonia + NADH + H+ (R01088)

## Substrates
* L-leucine; H2O; NAD+

## Products
* 4-methyl-2-oxopentanoate; NH3; NADH; H+

## Pathways
* Valine, leucine and isoleucine degradation (map00280)
* Valine, leucine and isoleucine biosynthesis (map00290)
* Metabolic pathways (map01100)
* Biosynthesis of secondary metabolites (map01110)

## Comment
* Also acts on isoleucine, valine, norvaline and norleucine.

## Orthologs
* leucine dehydrogenase (K00263)

## History
* EC 1.4.1.9 created 1972

## References
* SANWAL BD and ZINK MW. L-Leucine dehydrogenase of Bacillus cereus. Arch Biochem Biophys 94:430-5 (1961) PMID:13746411
* Zink MW and Sanwal BD. The distribution and substrate specificity of L-leucine dehydrogenase. Arch Biochem Biophys 99:72-77 (1962)
